gramicidin B (cpd22674) in ModelSEED biochemistry

formula C97H139N19O17, charge 0, mass 1841.0; SMILES CC(C)C[C@@H](NC(=O)[C@H](C)NC(=O)CNC(=O)[C@@H](NC=O)C(C)C)C(=O)N[C@@H](C)C(=O)N[C@@H](C(=O)N[C@H](C(=O)N[C@@H](C(=O)N[C@@H](Cc1c[nH]c2ccccc12)C(=O)N[C@H](CC(C)C)C(=O)N[C@@H](Cc1ccccc1)C(=O)N[C@H](CC(C)C)C(=O)N[C@@H](Cc1c[nH]c2ccccc12)C(=O)N[C@H](CC(C)C)C(=O)N[C@@H](Cc1c[nH]c2ccccc12)C(=O)NCCO)C(C)C)C(C)C)C(C)C; InChIKey LQSMEVHEYXACJP-DSHASFMGSA-N

MetaCyc CPD-10416

Formed in:
- H2O [inside] + ATP [inside] + gramicidin B [outside] => ADP [inside] + Phosphate [inside] + H+ [inside] + gramicidin B [inside] (rxn18629, EC 3.6.3.23)